ATP1B1: pathway-derived functional interactions
Reactome functional interaction network. Organism: Homo sapiens.

- ATP1B1 is functionally linked, without direction, to [same complex, same reaction] ATP1A1, ATP1A2, ATP1A3, ATP1A4, ATP1B2, ATP1B3, FXYD1, FXYD2, FXYD3, FXYD4, FXYD6, FXYD7.
- ATP1B1 is functionally linked, without direction, to [same complex, shared input] BSG.